# Glutamate decarboxylase 1 complex
Organism: Homo sapiens
Complex Portal accession: CPX-3032
Also called: glutamic acid decarboxylase 1; GAD67 complex; DCE1 complex
Assembly: Homodimer

An essential enzyme that catalyzes the production of the inhibitory neurotransmitter GABA (gamma-aminobutyric acid, CHEBI:16865) from glutamate (CHEBI:16015) and controls fundamental processes such as neurogenesis, synaptogenesis, movement and tissue development, and protection against neural injury. Involved in intermediary metabolism, participating in the GABA shunt, which bypasses two steps of the TCA cycle. Approximately 80% of GAD1 exists in the active holo form (bound to the PLP cofactor) and is responsible for production of a basal pool of GABA.

Properties: Approx. 6,800 Å2 buried at the dimer interface. GAD1 is soluble and usually found in the cytosol but can also associate with membranes, both as this homodimer as well as a heterodimer with GAD2 (CPX-3065).

Gene Ontology: glutamate decarboxylation to succinate (GO:0006540); protein-pyridoxal-5-phosphate linkage (GO:0018352); gamma-aminobutyric acid biosynthetic process (GO:0009449); gamma-aminobutyric acid secretion, neurotransmission (GO:0061534); negative regulation of synaptic transmission, GABAergic (GO:0032229); glutamate decarboxylase complex (GO:1902793); glutamate binding (GO:0016595); neurotransmitter biosynthetic process (GO:0042136)

Components:
pyridoxal 5'-phosphate (CHEBI:18405), 2 copies
GAD1 (Glutamate decarboxylase 1, UniProt Q99259), 2 copies

Disease: Inherited congenital spastic tetraplegia [MONDO:0016215]: A non-progressive disorder of movement and/or posture resulting from defects in the developing central nervous system. Affected individuals manifest symmetrical, non-progressive spasticity and no adverse perinatal history or obvious underlying alternative diagnosis. Developmental delay, mental retardation and sometimes epilepsy can be part of the clinical picture.; Stiff-Person Syndrome (SPS) [EFO:0007498]: a disabling disorder characterised by muscle rigidity and episodic spasms of the musculature, thought to be due to autoimmune-mediated dysfunction of supraspinal GABAergic inhibitory neurons. Hyperexcitability of the motor cortex in SPS has been demonstrated. Production of auto-antibodies to GAD1 results in a reduction in brain levels of GABA, prominent in the motor cortex.
EC: 4.1.1.15
Reactome: R-HSA-888570
PDB structures: 2okj
Evidence: physical interaction evidence used in manual assertion (ECO:0000353); intact:EBI-15628339
References: PMID 17384644, PMID 20636380